SIGLEC1
Organism: Homo sapiens
Protein name: Sialoadhesin

Ligands in cell-cell communication lists:
- SPN (Leukosialin): listed by Baccin 2019 (via LIANA), CellPhoneDB v5, Cellinker (via LIANA), ConnectomeDB2025, LIANA consensus, NicheNet v1, NicheNet v2, connectomeDB2020; ligand-receptor; plasma membrane ligand; inferred from the human pair; PMID 11238599
- CD47 (Leukocyte surface antigen CD47): listed by Cellinker (via LIANA), NicheNet v2
- CD59 (CD59 glycoprotein): listed by Cellinker (via LIANA), NicheNet v2
- HAVCR1 (Hepatitis A virus cellular receptor 1): listed by Cellinker (via LIANA), NicheNet v2
- MXRA5 (Matrix-remodeling-associated protein 5): listed by Cellinker (via LIANA), NicheNet v2
- SIGLEC5 (Sialic acid-binding Ig-like lectin 5): listed by Cellinker (via LIANA), NicheNet v2
- CD33 (Myeloid cell surface antigen CD33): listed by Cellinker (via LIANA)
- MRC1 (Macrophage mannose receptor 1): listed by ConnectomeDB2025; inferred from the human pair; PMID 10575006
- SELPLG (P-selectin glycoprotein ligand 1): listed by ConnectomeDB2025; inferred from the human pair; PMID 11238599